MNXR110260: OleG2

Reaction: dTDP (MNXM152) + 3 H(+) (MNXM1) + L-olivosyl-oleandolide (MNXM3637) = dTDP-L-olivose (MNXM3985) + oleandolide (MNXM5862)
Mass and charge balanced.
Compounds:
- dTDP (MNXM152; chebi:58369), C10H13N2O11P2, charge -3, SMILES CC1=CN([C@H]2C[C@H](O)[C@@H](COP(=O)([O-])OP(=O)([O-])[O-])O2)C(=O)NC1=O
- H(+) (MNXM1; mnx:PROTON), H, charge 1, SMILES [H+]
- L-olivosyl-oleandolide (MNXM3637; chebi:29614), C26H44O10, charge 0, SMILES C[C@@H]1[C@@H](O)[C@@H](C)C[C@@]2(CO2)C(=O)[C@H](C)[C@@H](O)[C@@H](C)[C@@H](C)OC(=O)[C@H](C)[C@H]1O[C@H]1C[C@H](O)[C@@H](O)[C@H](C)O1
- dTDP-L-olivose (MNXM3985; chebi:29733), C16H26N2O14P2, charge 0, SMILES CC1=CN([C@H]2C[C@H](O)[C@@H](COP(=O)(O)OP(=O)(O)O[C@@H]3C[C@H](O)[C@@H](O)[C@H](C)O3)O2)C(=O)NC1=O
- oleandolide (MNXM5862; chebi:29658), C20H34O7, charge 0, SMILES C[C@@H]1[C@@H](O)[C@@H](C)C[C@@]2(CO2)C(=O)[C@H](C)[C@@H](O)[C@@H](C)[C@@H](C)OC(=O)[C@H](C)[C@H]1O
EC numbers: 2.4.1; 2.4.1.-

The same reaction in each source database:
- KEGG R06455: Oleandolide + dTDP-L-olivose <=> L-Olivosyl-oleandolide + dTDP
- MetaCyc RXN-12804 (OleG2): oleandolide + dTDP-beta-L-olivose => L-olivosyl-oleandolide + dTDP + H+
- ModelSEED rxn04316 (R06455; OleG2; oleandolide olivosyltransferase): dTDP-L-olivose + Oleandolide = dTDP + L-Olivosyl-oleandolide
